Quinidine
Mus musculus, Comparative Toxicogenomics Database, MeSH D011802

Quinidine results in decreased activity of protein:
- Cyp1a1, Cyp1b1, Cyp2a4, Cyp2b10, Cyp2c29, CYP2C9, CYP2D6, Cyp2e1, Cyp3a11, CYP3A4 (PMID 18420780)

Quinidine results in increased expression of protein:
- Cat (PMID 12708743)

Interactions in context:
- ABCB1A protein affects the susceptibility to Quinidine (PMID 15502009)
- ABCB1B protein affects the susceptibility to Quinidine (PMID 15502009)
- Quinidine affects the reaction [KCNK1 protein results in increased transport of Potassium] (PMID 16847696)
- Quinidine inhibits the reaction [KCNK1 protein results in increased transport of Sodium] (PMID 16847696)
- SCN5A gene mutant form affects the susceptibility to Quinidine (PMID 17805561)

Effects on cell and tissue processes:
- Quinidine results in decreased membrane lipid catabolic process, in Heart (PMID 12708743)
- Quinidine results in decreased response to oxidative stress, in Heart (PMID 12708743)
